A mathematical model


Rules and equations
- d(x)/dt = z * (r1 * y + (-r2) * x + c1)
- d(y)/dt = epsilon * (r3 / z + (-r4) * x + c2 + c3 * u)
- d(z)/dt = epsilon * delta * (r5 * (y - y_) * (z_ - z) + r6 * z * (z_ - z) - r7 * z)
- d(u)/dt = (-omega) * v
- d(v)/dt = omega * u

Parameters
time_environment (time); x = 5; r1 = 0.15; r2 = 0.12; c1 = 0.1; y = 0; r3 = 0.05; r4 = 0.03; c2 = 0.1; c3 = 0.005; z = 1; r5 = 0.09
r6 = 0.1; r7 = 0.05; z_ = 1.01; y_ = 1.08; delta = 0.01; u = 1; omega = 0.05; v = 0; epsilon = 0.1

This is Lenbury2001_InsulinKineticsModel_B (BioModels MODEL1201140003).

Publication: PMID 11226623

This a model from the article:
Modeling insulin kinetics: responses to a single oral glucose administration or ambulatory-fed conditions.
Lenbury Y, Ruktamatakul S, Amornsamarnkul S. Biosystems. 2001 Jan;59(1):15-25. 11226623 ,
Abstract:
This paper presents a nonlinear mathematical model of the glucose-insulin feedback system, which has been extended to incorporate the beta-cells' function on maintaining and regulating plasma insulin level in man. Initially, a gastrointestinal absorption term for glucose is utilized to effect the glucose absorption by the intestine and the subsequent release of glucose into the bloodstream, taking place at a given initial rate and falling off exponentially with time. An analysis of the model is carried out by the singular perturbation technique in order to derive boundary conditions on the system parameters which identify, in particular, the existence of limit cycles in our model system consistent with the oscillatory patterns often observed in clinical data. We then utilize a sinusoidal term to incorporate the temporal absorption of glucose in order to study the responses in the patients under ambulatory-fed conditions. A numerical investigation is carried out in this case to construct a bifurcation diagram to identify the ranges of parametric values for which chaotic behavior can be expected, leading to interesting biological interpretations.
This model was taken from the CellML repository and automatically converted to SBML.
The original model was: lenbury_ruktamatakul_amornsamarnkul_2001_B
The original CellML model was created by:
Catherine Lloyd
The University of Auckland
The Bioengineering Institute